Organism: Homo sapiens
Source: DisGeNet, disease

Members (16):
- CHGA, COMT, DBH, DDC, GDNF, KIF1B, MAOA, MAOB, MAX, NF1, RET, SDHB, SDHD, TH, TMEM127, VHL

Category: Pheochromocytoma, Extra-Adrenal